Text mining of the figure suggests these Homo sapiens genes: ROBO2, SLIT2, RET, GFRA1, GEN1, GDNF, GREM1, ETV5

Caption: Molecular regulation of ureteric budding and branching morphogenesis. (A) In wild-type mice, GEN1 may inhibit GREM1 expression, and GREM1 counteracts BMP signaling. Additionally, direct negative cross-talk is observed between SLIT2 and BMP2-Gremlin signaling. BMP2, BMP4 and ROBO2 inhibit GDNF signal transduction, inhibiting budding and subsequent branching of the ureter via RET and GFRα1, thereby restricting kidney induction to the appropriate site. (B) In Robo2PB/+Gen1PB/+ mice, decreased GEN1 expression led to increased GREM1 expression, and the high local concentration of GREM1 competitively inhibited ROBO2, reducing the binding between ROBO2 and SLIT2. Prior to UB induction, the nephrogenic cord itself is expanded due to the reduced repulsion between ROBO2 and SLIT2 relative to wild-type. In contrast, the increase in Grem1 expression exerted an enhanced inhibitory effect on the BMP signaling pathway, which may lead to the decreased inhibitory effect of BMP2 and BMP4 on RET in the WD. At the molecular level, RET is activated and recruited by GFRα1 and GDNF and subsequently activates downstream MAPK/ERK signaling and cell proliferation. As RET transcription factor, Etv5 reflects the activation of MAPK/ERK signaling, driving ectopic UB induction in more anterior metanephric/caudal mesonephric regions. Gen1 and Robo2 may exert a synergistic effect on activating the GDNF/RET pathway. WD, Wolffian duct; MM, metanephric mesenchyme; UM, ureteric mesenchyme; UB, ureteric bud; BMPs, BMP2 and BMP4.
Paper: Robo2 and Gen1 Coregulate Ureteric Budding by Activating the MAPK/ERK Signaling Pathway in Mice. Yaxin Li, et al. Front Med (Lausanne). 2021;8:807898. PMC8766746, F5
Pathway figure: Robo2 and Gen1 Coregulate Ureteric Budding by Activating the MAPK/ERK Signaling Pathway in Mice
